small nucleolar RNA SNORD78
KEGG ortholog K26313
Symbol: SNORD78, U78

[Functional classification]
  KEGG Orthology (KO) > Brite Hierarchies > Protein families: genetic information processing > Ribosome biogenesis
  KEGG Orthology (KO) > Brite Hierarchies > RNA family > Non-coding RNAs
  Ribosome biogenesis > Related small nucleolar RNAs > Box C/D snoRNAs > SnoRNAs act as guides for 2'-O-ribose methylation
  Non-coding RNAs > Small nucleolar RNA

[Genes in model organisms]
  Homo sapiens (human): 124900538, 124900539, SNORD78
  Mus musculus (house mouse): Snord78
  Rattus norvegicus (rat): Snord78, 120101365
  Danio rerio (zebrafish): 137496406

[References]
  Tycowski KT et al. Guide RNAs with 5' caps and novel box C/D snoRNA-like domains for modification of snRNAs in metazoa. Curr Biol 14:1985-95 (2004) doi:10.1016/j.cub.2004.11.003
